O,O-diethyl O-3,5,6-trichloro-2-pyridyl phosphate
Musca domestica, Comparative Toxicogenomics Database, MeSH C009618

O,O-diethyl O-3,5,6-trichloro-2-pyridyl phosphate results in decreased activity of protein:
- ACHE (PMID 27988393)
